calystegine biosynthesis (MetaCyc pathway; reactions matched in BKMS-react)

1. tropine + NADP+ = tropinone + NADPH + H+
   enzyme: tropinone reductase I (EC 1.1.1.206); tropinone reductase II (EC 1.1.1.236); methylecgonone reductase (EC 1.1.1.334)
   note: pseudotropine forming tropinone reductase; natural substrates
   ids: KEGG R02832,R06734; MetaCyc TROPINE-DEHYDROGENASE-RXN,TROPINONE-REDUCTASE-RXN; SABIO-RK 2698,2773; BRENDA BR33667,BR33679,BS230684,BS230695
2. 1-Methylpyrrolinium + 2 Malonyl-CoA + H2O <=> 4-(1-Methyl-2-pyrrolidinyl)-3-oxobutanoate + 2 CoA + 2 CO2 + H+
   enzyme:  (EC 2.3.1); chalcone synthase (EC 2.3.1.74) [Arabidopsis thaliana CHS; Bacillus subtilis subsp. subtilis str. 168 bcsA]
   note: natural substrates
   ids: MetaCyc RXN-22717
3. Pseudotropine <=> Calystegin A3
   enzyme: no enzyme assigned
   note: multi-step reaction; natural substrates, multi-step reaction
   ids: KEGG R06737; MetaCyc RXN-8258
4. 4-(1-methyl-2-pyrrolidinyl)-3-oxobutanoate + dioxygen + reduced [NADPH-hemoprotein reductase] + H+ = tropinone + CO2 + oxidized [NADPH-hemoprotein reductase] + H2O
   enzyme:  (EC 1.14.13)
   note: natural substrates, generic, protein
   ids: MetaCyc RXN-22718
Gene names in square brackets are Swiss-Prot proteins with that EC number.